HNF1A (HNF1 homeobox A)
Homo sapiens, HTRIdb

Content: experimentally verified transcription factor binding to human genes, grouped by technique and paper

Chromatin Immunoprecipitation, PMID 11590182 (1):
- PDX1 (pancreatic and duodenal homeobox 1)

Chromatin Immunoprecipitation, PMID 15337761 (1):
- MTTP (microsomal triglyceride transfer protein)

Chromatin Immunoprecipitation, PMID 17475670 (1):
AGT

Chromatin Immunoprecipitation, PMID 17507182 (1):
- NR1H4 (nuclear receptor subfamily 1 group H member 4)

Chromatin Immunoprecipitation, PMID 19074951 (1):
CEBPA

Chromatin Immunoprecipitation, PMID 20829431 (1):
SLC22A9

Electrophoretic Mobility Shift Assay, PMID 10779377 (1):
- UGT2B7 (UDP glucuronosyltransferase family 2 member B7)

Electrophoretic Mobility Shift Assay, PMID 11191885 (1):
UGT2B17

Electrophoretic Mobility Shift Assay, PMID 12184632 (1):
SERPING1

Electrophoretic Mobility Shift Assay, PMID 12220531 (1):
AKR1C4

Electrophoretic Mobility Shift Assay, PMID 1321810 (1):
- ALB (albumin)

Electrophoretic Mobility Shift Assay, PMID 14742674 (1):
CYP3A4

Electrophoretic Mobility Shift Assay, PMID 15044625 (3):
- UGT1A10 (UDP glucuronosyltransferase family 1 member A10)
- UGT1A8 (UDP glucuronosyltransferase family 1 member A8)
- UGT1A9 (UDP glucuronosyltransferase family 1 member A9)

Electrophoretic Mobility Shift Assay, PMID 18697801 (1):
MTR

Electrophoretic Mobility Shift Assay, PMID 20829431 (1):
SLC22A10

Electrophoretic Mobility Shift Assay, PMID 7684229 (1):
- IGFBP1 (insulin like growth factor binding protein 1)

Electrophoretic Mobility Shift Assay, PMID 8703909 (1):
CRP
